# ATP:thymidine 5'-phosphotransferase
KEGG reaction R01567

Equation
ATP + Thymidine <=> ADP + dTMP

Compounds
ATP (C00002, C10H16N5O13P3)
ADP (C00008, C10H15N5O10P2)
Thymidine (C00214, C10H14N2O5)
dTMP (C00364, C10H15N2O8P)

Substrate-product pairs
ATP / ADP (RC00002)
Thymidine / dTMP (RC00017)

Pathways
Pyrimidine metabolism (map00240)
Metabolic pathways (map01100)
Nucleotide metabolism (map01232)

Enzymes
deoxynucleoside kinase (EC 2.7.1.145)
thymidine kinase (EC 2.7.1.21)

Orthologs
thymidine kinase (tdk, TK, K00857): human TK1, TK2; Arabidopsis TK1a, TK1b; E. coli tdk
deoxynucleoside kinase (dnk, K05961)

Cross-references
RHEA: 19132
